Reaction: N-terminal glycyl-[protein] + acetyl-CoA = N-terminal N(alpha)-acetylglycyl-[protein] + CoA
Not balanced or not checked.

The same reaction in each source database:
- Rhea: N-terminal glycyl-[protein] + acetyl-CoA = N-terminal N(alpha)-acetylglycyl-[protein] + CoA + H(+)

Names: N-terminal amino-acid N(alpha)-acetyltransferase NatA
EC numbers: 2.3.1.255 (N-terminal amino-acid N(alpha)-acetyltransferase NatA)
Source identifiers: Rhea 50496
MetaNetX MNXR169516
